Causal activity model. Organism: Saccharomyces cerevisiae S288C.

1. DNA binding, enabled by TAF14 [direct assay: PMID 35970389]
   part of: transcription initiation at RNA polymerase II promoter [PMID 35970389]

Gene products: TAF14

Model: enabled by TAF14 Scer